Synthesis, In Vitro and In Silico Analysis of New Oleanolic Acid and Lupeol Derivatives against Leukemia Cell Lines: Involvement of the NFKB Pathway
PMC9223357
